2-Hydroxy-3-chloropenta-2,4-dienoate (cpd08208) in ModelSEED biochemistry

formula C5H4ClO3, charge -1, mass 147.0; SMILES C=C/C(Cl)=C(\O)C(=O)[O-]; InChIKey XZOBUTBZRFDQBU-ONEGZZNKSA-M

KEGG C11353

Formed in:
- H2O + Cl- + 6-Oxo-2-hydroxy-7-(4'-chlorophenyl)-3,8,8-trichloroocta-2E,4E,7E- trienoate <=> 2-(4'-Chlorophenyl)-3,3-dichloropropenoate + 2-Hydroxy-3-chloropenta-2,4-dienoate (rxn03664, EC 3.7.1.-)
- H2O + 6-Oxo-2-hydroxy-7-(4'-chlorophenyl)-3,8,8-trichloroocta-2E,4E,7E- trienoate => H+ + 2-(4'-Chlorophenyl)-3,3-dichloropropenoate + 2-Hydroxy-3-chloropenta-2,4-dienoate (rxn06905, EC 3.7.1.-)